# UBR7
Organism: Homo sapiens
Identifier: Q8N806
Protein name: Putative E3 ubiquitin-protein ligase UBR7

Regulation collected from pathway and interaction resources:
Binding partners, no direction known: UBQLN4 [HPRD, SPIKE; PMID 16713569]

Intercellular roles and location: intracellular